# REEP2
Organism: Homo sapiens
Identifier: Q9BRK0
Protein name: Receptor expression-enhancing protein 2

Regulation collected from pathway and interaction resources:
- PRKAA2 (5'-AMP-activated protein kinase catalytic subunit alpha-2) acts on REEP2 [PhosphoSite; PMID 30631047]
- Phosphorylation at Ser150 by PRKAA2 [PhosphoSite]

Intercellular roles and location: intracellular, transmembrane, transmembrane predicted